# Bile acid preparation
KEGG drug group DG01956

Class:
Gastrointestinal agent

Members:
D00163  Chenodiol (USAN); Chenodeoxycholic acid (JP19/INN)  <JP/US>
D00734  Ursodiol (USP); Ursodeoxycholic acid (JP19/INN)  <JP/US>
D10699  Cholic acid (JAN/USAN)  <JP/US>
D09360  Obeticholic acid (JAN/USAN/INN)
D13241  Norucholic acid (INN)
D01693  Dehydrocholic acid (JP19/USP/INN); Purified dehydrocholic acid (JP19)  <JP>

Comment:
ATC code: A05AA
